Published model iAN840m: Oxidoreduction of electron transfer metabolites
Organism: an organism that the file does not name
1 reaction and 14 genes.
The model file names no subsystems; reactions are grouped by the subsystem or pathway that their identifiers have in BiGG, VMH, KEGG or MetaCyc, so a group may be only a fragment of its pathway.

1. NADH dehydrogenase (ubiquinone 8 and 3.5 protons) (NADH6), EC 1.6.5.3
   4.5 H_H [cytosol] + Nicotinamide adenine dinucleotide reduced [cytosol] + Ubiquinone 8 [cytosol] => 3.5 H_H [extra_organism] + Nicotinamide adenine dinucleotide [cytosol] + Ubiquinol 8 [cytosol]
   Genes: ndh and nuoA and nuoB and nuoD and nuoE and nuoF and nuoG and nuoH and nuoI and nuoJ and nuoK and nuoL and nuoM and nuoN